Pathway figure: L1 retrotransposition and silencing pathways
Paper: L1 retrotransposons, cancer stem cells and oncogenesis. Patricia E. Carreira, et al. FEBS J. 2014 Jan;281(1):63-73. PMC4160015, F1

Caption: L1 retrotransposition and silencing pathways. L1 mobilization requires the key steps of transcription, mRNA export to the cytoplasm, translation, ribonucleoprotein particle formation, entry into the nucleus and, finally, integration. The Piwi‐induced methylation silencing pathway involves a selective amplification cycle fuelled by Piwi‐mediated cleavage of L1 transcripts. The repeat‐associated small interfering RNA degradation pathway is regulated by the generation of siRNAs from dsRNAs by Dicer and the fragmentation of L1 RNAs by AGO family proteins. L1 integration is also inhibited by several host factors, including members of the APOBEC3 family. Proteins and RNAs implicated in L1‐silencing pathways are represented in blue. L1 RNAs and proteins are represented in pink.
